MNXR181608: alcohol dehydrogenase [NAD(P)+]

Reaction: H(+) (MNXM1) + isopimara-7,15-dienal (MNXM734844) + NADPH (MNXM738702) = NADP(+) (MNXM5) + Palustradienol (MNXM7621)
Mass and charge balanced.
Compounds:
- H(+) (MNXM1; mnx:PROTON), H, charge 1, SMILES [H+]
- isopimara-7,15-dienal (MNXM734844; chebi:52485), C20H30O, charge 0, SMILES C=C[C@@]1(C)CC[C@H]2C(=CC[C@@H]3[C@]2(C)CCC[C@@]3(C)C=O)C1
- NADPH (MNXM738702; chebi:57783), C21H26N7O17P3, charge -4, SMILES NC(=O)C1=CN([C@@H]2O[C@H](COP(=O)([O-])OP(=O)([O-])OC[C@H]3O[C@@H](N4C=NC5=C4N=CN=C5N)[C@H](OP(=O)([O-])[O-])[C@@H]3O)[C@@H](O)[C@H]2O)C=CC1
- NADP(+) (MNXM5; chebi:58349), C21H25N7O17P3, charge -3, SMILES NC(=O)C1=CC=C[N+]([C@@H]2O[C@H](COP(=O)([O-])OP(=O)([O-])OC[C@H]3O[C@@H](N4C=NC5=C4N=CN=C5N)[C@H](OP(=O)([O-])[O-])[C@@H]3O)[C@@H](O)[C@H]2O)=C1
- Palustradienol (MNXM7621; chebi:81594), C20H32O, charge 0, SMILES CC(C)C1=CC2=C(CC1)[C@@]1(C)CCC[C@@](C)(CO)[C@@H]1CC2
EC numbers: 1.1.1.71 (alcohol dehydrogenase [NAD(P)(+)])

The same reaction in each source database:
- ModelSEED rxn36282 (alcohol dehydrogenase [NAD(P)+]; ALCOHOL-DEHYDROGENASE-NADP+-RXN.c.metaexp.CPD-8714_CPD-8728_NADP_NADPH; alcohol dehydrogenase [NAD(P)]; alcohol:NAD(P)+ oxidoreductase; aldehyde reductase (NADPH/NADH); retinal reductase): NADP + Palustradienol = NADPH + H+ + Isopimaradienal
